MNXR195854: R05538

Reaction: 2-Formyl-1-indanone + H(+) + pyruvate = 2-Hydroxy-4-(1-oxo-1,3-dihydro-2H-inden-2-ylidene)-but-2-enoic acid + H2O
Mass and charge balanced.

The same reaction in each source database:
- ModelSEED rxn03827 (R05538): H2O + 2-Hydroxy-4-(1-oxo-1,3-dihydro-2H-inden-2-ylidene)-but-2-enoic acid = Pyruvate + 2-Formyl-1-indanone
